Reaction: 2 Geranylgeranyl diphosphate <-> H+ + Diphosphate + Prephytoene diphosphate (SABIO-RK)

Capsicum annuum: phytoene synthase (EC 2.5.1.32), PSY1 (P37272). Source: Carotenoid biosynthesis: Isolation and characterization of a bifunctional enzyme catalyzing the synthesis of phytoene (PMID 16578835).
  - Geranylgeranyl diphosphate => H+ + Diphosphate + Prephytoene diphosphate; tissue fruit; cofactor Mn2+; rate law Michaelis-Menten; pH 7.6, 30 °C; concentration(Mn2+) 0.002 M, Km(Geranylgeranyl diphosphate) 3e-07 M, concentration(Geranylgeranyl diphosphate) 0 to 2e-06 M
  - Geranylgeranyl diphosphate => H+ + Diphosphate + Prephytoene diphosphate; tissue fruit; cofactor Mn2+